# Ppt1, palmitoyl-protein thioesterase 1 (Mus musculus)

Lipid-related gene in the LIPID MAPS Proteome Database (LMP003778). Gene ID 19063. UniProt O88531.

Synonyms: 9530043G02Rik; AA960502; C77813; CLN1; D4Ertd184e; INCL; PPT
Map Location: 4 D1-D3 4 57.27 cM
EC Number: 3.1.2.22
Catalytic Activity: Palmitoyl-[protein] + H(2)O = palmitate + [protein].
Function: Removes thioester-linked fatty acyl groups such as palmitate from modified cysteine residues in proteins or peptides during lysosomal degradation. Prefers acyl chain lengths of 14 to 18 carbons.
Ptm: Glycosylated.
Similarity: Belongs to the palmitoyl-protein thioesterase family. {ECO:0000305}.
Subcellular Location: Lysosome.
Tissue Specificity: Highest level in testis and kidney, lower in heart, brain and lung and lowest in skeletal muscle.
KEGG pathways: Fatty acid elongation; Fatty acid metabolism; Lysosome; Metabolic pathways
GO function: palmitoyl-CoA hydrolase activity (ISS); palmitoyl-(protein) hydrolase activity (ISS)
GO process: adult locomotory behavior (IMP); apoptotic DNA fragmentation (IEA); associative learning (IMP); brain development (IEA); cellular macromolecule catabolic process (IMP); cellular protein catabolic process (IMP); cofactor metabolic process (ISS); cofactor transport (ISS); grooming behavior (IMP); lipid catabolic process (ISS); lysosomal lumen acidification (ISS); lysosome organization (IMP); membrane raft organization (ISS); negative regulation of apoptotic process (ISS); negative regulation of cell growth (ISS); negative regulation of neuron apoptotic process (ISS); nervous system development (ISS); neurotransmitter secretion (IMP); pinocytosis (IEA); positive regulation of pinocytosis (ISS); positive regulation of receptor-mediated endocytosis (ISS); protein depalmitoylation (ISS); protein transport (ISS); receptor-mediated endocytosis (IBA); regulation of phospholipase A2 activity (IMP); visual perception (IMP)
GO component: axon (ISS); cytosol (ISS); dendrite (IDA); extracellular region (ISS); extracellular space (IDA); extracellular vesicular exosome (IEA); Golgi apparatus (ISS); lysosome (ISS); membrane raft (ISS); neuronal cell body (IDA); nucleus (ISS); synaptic vesicle (ISS)
Domains: Alpha/Beta hydrolase fold; Palmitoyl protein thioesterase